Caption: Schematic drawing of the novel RIG-I signaling pathway in CS-AKI. In the crush syndrome related acute kidney injury (CS-AKI) rat model, muscle tissue releases large amounts of myoglobin to injure the kidney. Myoglobin binds to RIG-I after endocytosis, then mainly activate NK-κB/caspase-3 axis, not the classical IRF-3/IFN-β signaling pathway in CS-AKI rat kidney. In this process, the expression of pro-inflammation cytokines IL-6 and TNF-α are also increased to some degree
Paper: RIG-I, a novel DAMPs sensor for myoglobin activates NF-κB/caspase-3 signaling in CS-AKI model. Peng-Tao Wang, et al. Mil Med Res. 2021;8:37. PMC8215750, F5
Pathway figure: RIG-I, a novel DAMPs sensor for myoglobin activates NFKB/caspase-3 signaling in CS-AKI model
